A KEGG ortholog group

Pathways
Natural killer cell mediated cytotoxicity (ko04650)

Functional classification
KEGG Orthology (KO) > Brite Hierarchies > Protein families: signaling and cellular processes > Lectins
Lectins > C-Type lectins > Gropu 5: NK-cell receptors

The ortholog described above: killer cell lectin-like receptor subfamily A member 3
KEGG ortholog K24208
Symbol: KLRA3, Ly49C

Genes in model organisms
Mus musculus (house mouse): Klra3

References
Stoneman ER et al. Cloning and characterization of 5E6(Ly-49C), a receptor molecule expressed on a subset of murine natural killer cells. J Exp Med 182:305-13 (1995) PMID:7629496
